SynGO synapse annotation of Nefl
Organism: Mus musculus
Type: Gene Ontology causal activity model
Rationale: Figure 5E-G show that the NFL neuromuscular junction (NMJ) synapse are more polyinnervated at P11 compared to littermate controls, indicative of a delay in synapse elimination, which is part of normal NMJ maturation (see Fig2 for a time series of wt mice). The authors state that the NFL -/- mouse NMJ is 79% delayed in synapse elimination (p12913), although no time series is shown for this.. Experimental description: Figure legend:"E: Significant delay in synapse elimination in NF-L -/- mice compared with littermate controls "
Gene products: Nefl

Annotated activities:
1. activity of Nefl [confocal microscopy, knockout: PMID 25232125]
   part of: regulation of synapse maturation (occurs in cholinergic synapse) [PMID 25232125]

2. activity of Nefl [confocal microscopy, knockout: PMID 25232125]
   part of: regulation of synapse maturation (occurs in neuromuscular junction) [PMID 25232125]